Pathway figure: This presentation will focus on molecular mechanisms underlying transduction of BCR signals that enforce the antigen unresponsiveness of anergic B cells
Paper: B cell activation versus anergy; the antigen receptor as a molecular switch. John C. Cambier, et al. Immunol Lett. ;128(1):6. PMC2815188, F2
Text mining of the figure suggests these Homo sapiens genes: CXCR4, LYN, DOK1

Caption: This presentation will focus on molecular mechanisms underlying transduction of BCR signals that enforce the antigen unresponsiveness of anergic B cells. Results suggest that the BCR functions minimally as a three position molecular switch. In unoccupied receptors, ITAM tyrosines are unphosphorylated and the receptor is therefore “off”. Acute occupancy of receptors leads to transduction of activating signals via biphosphorylation of ITAM tyrosines and consequent engagement of the SYK tyrosine kinase and downstream pathways. Chronic receptor occupancy leads to biased ITAM monophosphorylation and engagement of the Lyn tyrosine kinase and its stimulation of downstream inhibitory signaling circuitry (). By tyrosine phosphorylation of the inositol lipid phosphatase SHIP and its adaptor Dok-1, Lyn triggers a pathway that blocks signaling by receptors that require PtdIns3,4,5P3 for signaling. This regulation is imposed locally on, for example, signaling by co-aggregated BCR, and more broadly, inhibiting signaling by remotely stimulated chemokine, cytokine and perhaps BAFF receptors. It is likely that other Lyn targets, e.g. CD22 and coupled tyrosine phosphatases SHP1 and SHP2, also participate in maintenance of anergy.
